Curated chemical-gene interactions, Comparative Toxicogenomics Database (part 1 of 2)
Organism: Homo sapiens

The compound results in increased expression of protein:
- ATG5, ATG7 (PMID 21655094)
- BBC3, TP53 (PMID 25895606)
- BCL2, BCL2L2 (PMID 23894143)
- BCL2L11 (PMID 30171258)
- DDIT3 (PMID 24768708)
- MICB (PMID 21951556)
- NOX4 (PMID 23917044)
- PML (PMID 23440206)
- SQSTM1 (PMID 30136359)
- ULBP1 (PMID 21499124)

The compound results in decreased phosphorylation of protein:
- JAK2, SRC (PMID 23894143)
- MAPK1, MAPK3 (PMID 18980991)
- MTOR, RPS6KB1 (PMID 21655094)
- EGFR (PMID 16891461)
- FOXO3 (PMID 23099361)
- MET (PMID 21106725)
- RPS6 (PMID 23440206)

The compound results in decreased expression of protein:
- CDK6, CTNNB1, TYMS (PMID 30136359)
- BIRC5, MCL1 (PMID 25895606)
- FOXG1, SOX9 (PMID 26455392)
- CXCL8 (PMID 23099361)
- PTPN9 (PMID 23894143)

The compound results in increased expression of mRNA:
- ATR, CDKN1A (PMID 29274334)
- BCL2, BCL2L2 (PMID 23894143)
- CYP2B6 (PMID 30364229)
- CYP3A4 (PMID 18839173)
- ULBP1 (PMID 21499124)

The compound results in decreased expression of mRNA:
- DENND6B, GMPR, IFITM3, NOL10, SELENBP1, SIAH2, TENT5C (PMID 27720938)

The compound results in decreased activity of protein:
- CYP1A1, CYP1B1 (PMID 33814510)
- CYP19A1 (PMID 26141389)
- CYP3A4 (PMID 18839173)
- EGFR (PMID 12907618)
- KCNH2 (PMID 35680041)

The compound results in increased secretion of protein:
- CSF3, CXCL8, IL1B, IL6 (PMID 27738319)
- LDHA (PMID 37660997)

The compound results in decreased expression of protein modified form:
- EGFR, GSK3B, RB1, STAT3 (PMID 30136359)
- RPS6 (PMID 23125191)

The compound results in increased phosphorylation of protein:
- ACACA (PMID 23707608)
- STAT3 (PMID 23894143)

The compound results in increased cleavage of protein:
- CASP3, PARP1 (PMID 23125191)

The compound results in increased expression of protein modified form:
- H2AX, PARP1 (PMID 25895606)

The compound results in decreased activity of protein mutant form:
- BRAF (PMID 29407956)

The compound results in increased activity of protein:
- CASP3 (PMID 25895606)

The compound affects the phosphorylation of protein:
- CTNNB1 (PMID 34463000)

The compound affects the activity of protein:
- KCNH2 (PMID 23707608)

The compound affects the expression of protein:
- MYC (PMID 34463000)

The compound affects the localization of protein mutant form:
- NR1I3 (PMID 30364229)

The compound results in increased localization of protein:
- PML (PMID 23440206)

Interactions in context:
- the compound inhibits the reaction [ABCG2 gene mutant form results in decreased susceptibility to Mitoxantrone] (PMID 18829547)
- the compound inhibits the reaction [ABCG2 protein results in decreased susceptibility to Mitoxantrone] (PMID 18829547)
- the compound inhibits the reaction [ABCG2 protein results in increased export of Methotrexate] (PMID 18829547)
- the compound inhibits the reaction [ABCG2 results in increased export of Methotrexate] (PMID 19232821)
- [Interleukin 1 Receptor Antagonist Protein co-treated with the compound] results in decreased expression of ADGRE1 protein (PMID 27738319)
- the compound inhibits the reaction [Derp2 allergen, Dermatophagoides pteronyssinus results in increased phosphorylation of AKT1 protein] (PMID 30623574)
- [the compound co-treated with Arsenic Trioxide] results in increased expression of APAF1 mRNA (PMID 29274334)
- AREG protein affects the susceptibility to the compound (PMID 18980991)
- ARF1 mRNA results in decreased susceptibility to the compound (PMID 23125191)
- ATG5 protein results in decreased susceptibility to the compound (PMID 23917044)
- the compound promotes the reaction [Arsenic Trioxide results in increased expression of ATM mRNA] (PMID 29274334)
- the compound promotes the reaction [Arsenic Trioxide results in increased expression of ATR mRNA] (PMID 29274334)
- [amuvatinib results in decreased activity of AXL protein] which results in increased susceptibility to the compound (PMID 22751098)
- AXL results in decreased susceptibility to the compound (PMID 22751098)
- [GSK 1363089 results in decreased activity of AXL protein] which results in increased susceptibility to the compound (PMID 22751098)
- the compound promotes the reaction [Arsenic Trioxide results in increased expression of BAD mRNA] (PMID 29274334)
- the compound promotes the reaction [Arsenic Trioxide results in increased expression of BAX mRNA] (PMID 29274334)
- [the compound co-treated with Arsenic Trioxide] results in increased expression of BBC3 mRNA (PMID 29274334)
- the compound promotes the reaction [Resveratrol results in increased expression of BBC3 protein] (PMID 25895606)
- Resveratrol promotes the reaction [the compound results in increased expression of BBC3 protein] (PMID 25895606)
- [the compound co-treated with Arsenic Trioxide] results in decreased expression of BCL2 mRNA (PMID 29274334)
- Niclosamide inhibits the reaction [the compound results in increased expression of BCL2 protein] (PMID 23894143)
- [Niclosamide inhibits the reaction [the compound results in increased expression of BCL2 protein]] which results in increased susceptibility to the compound (PMID 23894143)
- Harmine promotes the reaction [the compound results in increased expression of BCL2L11 protein] (PMID 30171258)
- Niclosamide inhibits the reaction [the compound results in increased expression of BCL2L2 protein] (PMID 23894143)
- [Niclosamide inhibits the reaction [the compound results in increased expression of BCL2L2 protein]] which results in increased susceptibility to the compound (PMID 23894143)
- BECN1 protein results in decreased susceptibility to the compound (PMID 23917044)
- [the compound co-treated with Arsenic Trioxide] results in decreased expression of BIRC5 mRNA (PMID 29274334)
- the compound inhibits the reaction [Betulinic Acid results in decreased expression of BIRC5 protein] (PMID 30136359)
- the compound promotes the reaction [Resveratrol results in decreased expression of BIRC5 protein] (PMID 25895606)
- Resveratrol promotes the reaction [the compound results in decreased expression of BIRC5 protein] (PMID 25895606)
- the compound inhibits the reaction [bafilomycin A1 results in increased expression of BNIP3 protein] (PMID 25981168)
- [the compound results in decreased activity of EGFR protein] which results in decreased phosphorylation of BRCA1 protein (PMID 23548265)
- the compound promotes the reaction [Resveratrol results in increased activity of CASP3 protein] (PMID 25895606)
- Resveratrol promotes the reaction [the compound results in increased activity of CASP3 protein] (PMID 25895606)
- [the compound results in decreased susceptibility to the compound] which results in decreased expression of CCL2 mRNA (PMID 27738319)
- [the compound results in decreased susceptibility to the compound] which results in increased expression of CCL2 mRNA (PMID 27738319)
- [the compound co-treated with Arsenic Trioxide] results in decreased expression of CCNB1 mRNA (PMID 29274334)
- the compound inhibits the reaction [sodium arsenite results in increased expression of CCND1 protein] (PMID 19168569)
- the compound promotes the reaction [Deoxycholic Acid results in decreased glycosylation of and results in increased degradation of CDH1 protein] (PMID 22223758)
- the compound results in decreased glycosylation of and results in increased degradation of CDH1 protein (PMID 22223758)
- Betulinic Acid promotes the reaction [the compound results in decreased expression of CDK6 protein] (PMID 30136359)
- the compound promotes the reaction [Arsenic Trioxide results in increased expression of CDKN1A mRNA] (PMID 29274334)
- CHFR protein affects the susceptibility to [Cisplatin co-treated with the compound] (PMID 20705357)
- [Gemcitabine co-treated with the compound] affects the expression of CHRDL2 protein (PMID 24979617)
- [Betulinic Acid co-treated with the compound] results in decreased expression of CTNNB1 protein (PMID 30136359)
- [Gemcitabine co-treated with the compound] affects the expression of CXCL11 protein (PMID 24979617)
- the compound inhibits the reaction [Derp2 allergen, Dermatophagoides pteronyssinus results in increased expression of CXCL8 mRNA] (PMID 30623574)
- the compound inhibits the reaction [Derp2 allergen, Dermatophagoides pteronyssinus results in increased secretion of CXCL8 protein] (PMID 30623574)
- the compound inhibits the reaction [Particulate Matter analog results in increased expression of CXCL8 protein] (PMID 28101945)
- [the compound results in decreased susceptibility to the compound] which results in decreased expression of CXCL8 mRNA (PMID 27738319)
- Interleukin 1 Receptor Antagonist Protein promotes the reaction [the compound results in decreased secretion of CXCL8 protein] (PMID 27738319)
- CYP51A1 mRNA results in increased susceptibility to the compound (PMID 23125191)
- [the compound results in decreased susceptibility to the compound] which results in increased expression of DUSP1 mRNA (PMID 27738319)
- the compound inhibits the reaction [EGF promotes the reaction [TGFB1 results in decreased susceptibility to Cisplatin]] (PMID 21613822)
- the compound inhibits the reaction [EGF promotes the reaction [TGFB1 results in decreased susceptibility to Gemcitabine]] (PMID 21613822)
- the compound inhibits the reaction [EGF protein results in decreased susceptibility to Crizotinib] (PMID 22553343)
- the compound inhibits the reaction [EGF protein results in increased activity of ELK1 protein] (PMID 30364229)
- the compound inhibits the reaction [EGF protein results in increased phosphorylation of EGFR protein] (PMID 25625231, 30364229)
- the compound inhibits the reaction [EGF protein results in increased phosphorylation of ELK1 protein] (PMID 25625231)
- the compound promotes the reaction [EGF protein binds to EGFR protein] (PMID 21787763)
- EGFR gene mutant form results in increased susceptibility to [Gemcitabine co-treated with Cisplatin co-treated with the compound] (PMID 21541241)
- EGFR protein affects the susceptibility to the compound (PMID 21080748)
- EGFR protein mutant form affects the susceptibility to the compound (PMID 21080748)
- EGFR protein mutant form results in decreased susceptibility to the compound (PMID 16407879)
- the compound inhibits the reaction [Arsenic Trioxide results in increased phosphorylation of and results in increased activity of EGFR protein] (PMID 23548265)
- the compound inhibits the reaction [Derp2 allergen, Dermatophagoides pteronyssinus results in increased phosphorylation of EGFR protein] (PMID 30623574)
- the compound inhibits the reaction [EGFR protein mutant form results in increased expression of FOXG1 mRNA] (PMID 26455392)
- the compound inhibits the reaction [EGFR protein mutant form results in increased expression of FOXG1 protein] (PMID 26455392)
- the compound inhibits the reaction [EGFR protein mutant form results in increased expression of SOX9 mRNA] (PMID 26455392)
- the compound inhibits the reaction [EGFR protein mutant form results in increased expression of SOX9 protein] (PMID 26455392)
- the compound inhibits the reaction [Particulate Matter analog results in increased phosphorylation of EGFR protein] (PMID 28101945)
- the compound inhibits the reaction [sodium arsenite results in increased phosphorylation of EGFR protein] (PMID 19168569)
- the compound promotes the reaction [Deoxycholic Acid results in decreased glycosylation of and results in decreased expression of EGFR protein] (PMID 22223758)
- the compound results in decreased activity of and results in decreased phosphorylation of EGFR protein (PMID 23548265)
- [the compound results in decreased activity of EGFR protein] which results in decreased expression of RAD50 protein (PMID 23548265)
- [the compound results in decreased activity of EGFR protein] which results in decreased expression of RAD51 protein (PMID 23548265)
- the compound results in decreased glycosylation of and results in decreased expression of EGFR protein (PMID 22223758)
- ERBB3 mRNA results in decreased susceptibility to the compound (PMID 23125191)
- the compound affects the expression of and affects the phosphorylation of ESR1 protein (PMID 34463000)
- [Gemcitabine co-treated with the compound] affects the expression of GDF15 protein (PMID 24979617)
- the compound promotes the reaction [Resveratrol results in increased expression of H2AX protein modified form] (PMID 25895606)
- Resveratrol promotes the reaction [the compound results in increased expression of H2AX protein modified form] (PMID 25895606)
- the compound inhibits the reaction [HBEGF protein results in decreased susceptibility to Crizotinib] (PMID 22553343)
- [the compound results in decreased susceptibility to the compound] which results in increased expression of IL1A mRNA (PMID 27738319)
- [the compound results in decreased susceptibility to the compound] which results in increased expression of IL1B mRNA (PMID 27738319)
- [the compound results in decreased susceptibility to the compound] which results in decreased expression of IL1R1 mRNA (PMID 27738319)
- [the compound results in decreased susceptibility to the compound] which affects the expression of IL1R2 mRNA (PMID 27738319)
- [the compound results in decreased susceptibility to the compound] which results in increased expression of IL1RAP mRNA (PMID 27738319)
- [the compound results in decreased susceptibility to the compound] which affects the expression of IL1RN mRNA (PMID 27738319)
- [the compound results in decreased susceptibility to the compound] which results in decreased expression of IL1RN mRNA (PMID 27738319)
- [the compound results in decreased susceptibility to the compound] which results in decreased secretion of IL1RN protein (PMID 27738319)
- the compound inhibits the reaction [Derp2 allergen, Dermatophagoides pteronyssinus results in increased expression of IL6 mRNA] (PMID 30623574)
- the compound inhibits the reaction [Derp2 allergen, Dermatophagoides pteronyssinus results in increased secretion of IL6 protein] (PMID 30623574)
- Interleukin 1 Receptor Antagonist Protein inhibits the reaction [the compound results in increased secretion of IL6 protein] (PMID 27738319)
- [the compound results in decreased susceptibility to the compound] which results in decreased expression of IRAK1 mRNA (PMID 27738319)
- [Gemcitabine co-treated with the compound] affects the expression of KITLG protein (PMID 24979617)
- KRAS protein results in increased susceptibility to the compound (PMID 20705357)
- the compound promotes the reaction [Betulinic Acid results in increased expression of MAP1LC3B protein modified form] (PMID 30136359)
- the compound inhibits the reaction [Particulate Matter analog results in increased phosphorylation of MAPK1 protein] (PMID 28101945)
- the compound inhibits the reaction [Particulate Matter analog results in increased phosphorylation of MAPK3 protein] (PMID 28101945)
- Resveratrol promotes the reaction [the compound results in decreased expression of MCL1 protein] (PMID 25895606)
- [the compound co-treated with Dasatinib] results in decreased phosphorylation of MET protein (PMID 21106725)
- [the compound co-treated with Arsenic Trioxide] results in decreased expression of MMP2 mRNA (PMID 29274334)
- [the compound co-treated with Arsenic Trioxide] results in decreased expression of MMP9 mRNA (PMID 29274334)
- MSMO1 protein inhibits the reaction [the compound results in decreased expression of RPS6 protein modified form] (PMID 23125191)
- MSMO1 protein results in decreased susceptibility to the compound (PMID 23125191)
- Resveratrol promotes the reaction [the compound results in decreased phosphorylation of MTOR protein] (PMID 25895606)
- [the compound results in decreased susceptibility to the compound] which affects the expression of MYD88 mRNA (PMID 27738319)
- [the compound results in decreased susceptibility to the compound] which affects the expression of NFKBIA mRNA (PMID 27738319)
- the compound results in increased expression of and results in increased stability of NOX4 mRNA (PMID 23917044)
- NOX4 protein results in decreased susceptibility to the compound (PMID 23917044)
- the compound binds to and results in increased activity of NR1I2 protein (PMID 18839173)
- NSDHL protein results in decreased susceptibility to the compound (PMID 23125191)
- [Gemcitabine co-treated with the compound] affects the expression of OSM protein (PMID 24979617)
- Harmine promotes the reaction [the compound results in increased cleavage of PARP1 protein] (PMID 30171258)
- Resveratrol promotes the reaction [the compound results in increased expression of PARP1 protein modified form] (PMID 25895606)
- TWIST1 protein inhibits the reaction [the compound results in increased cleavage of PARP1 protein] (PMID 30171258)
- [TWIST1 protein results in decreased susceptibility to the compound] which results in decreased cleavage of PARP1 protein (PMID 30171258)
- the compound inhibits the reaction [carvacrol results in increased phosphorylation of PIK3CA protein] (PMID 32535744)
- PML protein results in decreased susceptibility to the compound (PMID 23440206)
- [the compound results in decreased susceptibility to the compound] which results in increased expression of PTGS2 mRNA (PMID 27738319)
- PTPN9 mutant form results in decreased susceptibility to the compound (PMID 23894143)
- the compound inhibits the reaction [[Air Pollutants results in increased abundance of Particulate Matter] which results in increased phosphorylation of RAF1 protein] (PMID 36442402)
- Betulinic Acid promotes the reaction [the compound results in decreased expression of RB1 protein modified form] (PMID 30136359)
- the compound promotes the reaction [Betulinic Acid results in decreased expression of RB1 protein modified form] (PMID 30136359)
- the compound inhibits the reaction [carvacrol results in increased phosphorylation of RELA protein] (PMID 32535744)
- the compound inhibits the reaction [Particulate Matter analog results in increased acetylation of RELA protein] (PMID 28101945)
- Resveratrol promotes the reaction [the compound results in decreased phosphorylation of RPS6KB1 protein] (PMID 25895606)
- [the compound co-treated with Arsenic Trioxide] results in decreased expression of SNAI1 mRNA (PMID 29274334)
- [the compound co-treated with Arsenic Trioxide] results in decreased expression of SNAI2 mRNA (PMID 29274334)

Compound: Erlotinib Hydrochloride (MeSH D000069347)
